MNXR205175: reaction in the MetaNetX namespace

Reaction: D-glucose + N-acylsphingosine = D-galactosyl-N-acylsphingosine + H2O
Not balanced or not checked.

The same reaction in each source database:
- VMH HMR_0793: Water + D-galactosyl-N-acylsphingosine => N-acylsphingosine + D-glucose
